iCN900: Diffusion
Organism: Clostridioides difficile 630
6 reactions.

1. CO2 transporter via diffusion
   CO2 [extracellular space] <-> CO2 [cytosol]
   MetaNetX MNXR96810

2. H2O transport via diffusion
   H2O [extracellular space] <-> H2O [cytosol]
   Rhea 29668, 29669; MetaNetX MNXR98641

3. Ethanol reversible transport
   Ethanol [extracellular space] <-> Ethanol [cytosol]
   Rhea 35269, 35267; MetaNetX MNXR97980

4. HCO3t
   Bicarbonate [extracellular space] <-> Bicarbonate [cytosol]

5. ACEt
   Acetone [cytosol] -> Acetone [extracellular space]

6. Hydrogen transport
   Hydrogen [cytosol] <-> Hydrogen [extracellular space]
   MetaNetX MNXR100495